Equation: (2E,6E,10E)-geranylgeranyl diphosphate + H2O = (6E,10E)-geranyllinalool + diphosphate
Left side:
- (2E,6E,10E)-geranylgeranyl diphosphate [2-trans,6-trans,10-trans-geranylgeranyl diphosphate(3−)]: CHEBI:58756; formula C20H33O7P2, charge -3; SMILES CC(C)=CCC/C(C)=C/CC/C(C)=C/CC/C(C)=C/COP(=O)([O-])OP(=O)([O-])[O-]
- H2O [water]: CHEBI:15377; formula H2O, charge 0; SMILES O
Right side:
- (6E,10E)-geranyllinalool [geranyllinalool]: CHEBI:74299; formula C20H34O, charge 0; SMILES C=CC(C)(O)CC/C=C(\C)CC/C=C(\C)CCC=C(C)C
- diphosphate [diphosphate(3−)]: CHEBI:33019; formula HO7P2, charge -3; SMILES O=P([O-])([O-])OP(=O)([O-])O
Reaction SMILES (left to right): CC(C)=CCC/C(C)=C/CC/C(C)=C/CC/C(C)=C/COP(=O)([O-])OP(=O)([O-])[O-].[H]O[H]>>C=CC(C)(O)CC/C=C(\C)CC/C=C(\C)CCC=C(C)C.O=P([O-])([O-])OP(=O)([O-])O
Status: approved, chemically balanced.

Enzymes curated in Swiss-Prot (2 proteins, 2 organisms):
- Arabidopsis thaliana (Mouse-ear cress): GES (Q93YV0; experimental; PMID:18398052, PMID:18842097)
- Zea mays (Maize): TPS2 (Q29VN2; physiological direction left-to-right; experimental; PMID:27662898)

Literature: PMID:18842097, PMID:18398052, PMID:26936952

Enzyme classification: EC 4.2.3.144, geranyllinalool synthase
Gene Ontology function: GO:0080013 (E,E)-geranyllinalool synthase activity
Cross-references: MetaCyc RXN-10441; KEGG R10533
Rhea entry RHEA:38155.
